Reaction: S-Adenosyl-L-methionine + DNA adenine <-> S-Adenosyl-L-homocysteine + DNA 6-methylaminopurine (SABIO-RK)

Thermus aquaticus: site-specific DNA-methyltransferase (adenine-specific) (EC 2.1.1.72), taqIM (P14385). Source: Functional roles of the conserved aromatic amino acid residues at position 108 (motif IV) and position 196 (motif VIII) in base flipping and catalysis by the N6-adenine DNA methyltransferase from Thermus aquaticus (PMID 9931007).
  S-Adenosyl-L-methionine + DNA adenine => S-Adenosyl-L-homocysteine + DNA 6-methylaminopurine; rate law Michaelis-Menten; recombinant; 60 °C; concentration(unknown compound) 3.8e-10 M, concentration(DNA adenine) 2e-07 to 5e-06 M, kcat 0.7333 ± 0.1167 s^-1, Km(DNA adenine) 6e-07 ± 2e-07 M, concentration(S-Adenosyl-L-methionine) 2e-05 M
  DNA adenine + S-Adenosyl-L-methionine => S-Adenosyl-L-homocysteine + DNA 6-methylaminopurine
  S-Adenosyl-L-methionine + DNA adenine => S-Adenosyl-L-homocysteine + DNA 6-methylaminopurine
  DNA adenine + S-Adenosyl-L-methionine => DNA 6-methylaminopurine + S-Adenosyl-L-homocysteine
  DNA adenine + S-Adenosyl-L-methionine => DNA 6-methylaminopurine + S-Adenosyl-L-homocysteine; rate law Michaelis-Menten; recombinant; 60 °C; Km(S-Adenosyl-L-methionine) 3.7e-06 ± 1.1e-06 M, concentration(unknown compound) 4e-09 M, concentration(S-Adenosyl-L-methionine) 1e-06 to 2e-05 M, concentration(DNA adenine) 1e-05 M, kcat 0.7167 ± 0.1167 s^-1
  S-Adenosyl-L-methionine + DNA adenine => DNA 6-methylaminopurine + S-Adenosyl-L-homocysteine